yafY-ykfBF-yafX-ykfGH-yafW-ykfI
Escherichia coli K-12 MG1655, RegulonDB 14.5

Location: 263328-266553, reverse strand
Promoter sequences: the transcription start is the capital letter

Genes in order:
1. yafY (b0251): CP4-6 prophage; inner membrane lipoprotein YafY
2. ykfB (b0250): CP4-6 prophage; protein YkfB
3. ykfF (b0249): CP4-6 prophage; protein YkfF
4. yafX (b0248): CP4-6 prophage; protein YafX
5. ykfG (b0247): CP4-6 prophage; RadC-like JAB domain-containing protein YkfG
6. ykfH (b4504): DUF987 domain-containing protein YkfH
7. yafW (b0246): antitoxin of the YkfI-YafW toxin-antitoxin pair
8. ykfI (b0245): CP4-6 prophage; toxin of the YkfI-YafW toxin-antitoxin system

Transcription units:
- yafY, ykfB, ykfF, yafX, ykfG, ykfH, yafW, ykfI. Weak evidence.
- ykfG, ykfH, yafW, ykfI, from promoter ykfGp. Unrated evidence.
- ykfB, ykfF, yafX, ykfG, ykfH, yafW, ykfI, from promoter ykfBp1 (sigma28), start -71 from ykfB, sequence ccaggaggtgacggacccgtataccaaagaaaaatactttgagtacgcccatgacggcaaActgatggggcagctactgat. Unrated evidence.
- ykfB, ykfF, yafX, ykfG, ykfH, yafW, ykfI, from promoter ykfBp2 (sigma28), start -140 from ykfB, sequence tatgcaggaaaaaaccgtccagccactgatgaatgcgctgtgtattgccgataacatcaaActggaataccaggaggtgac. Unrated evidence.
